HrcA regulon
Roseburia intestinalis L1-82, RegPrecise 3

Biological process: Heat shock response
Effector: Heat shock
Regulator family: HrcA
Regulator locus tag: ROSINTL182_03539
Regulog: HrcA - Clostridia-3
Regulator type: Transcription factor
Regulation mode: repressor
Size: 8 genes in 5 operons
Method: comparative genomics reconstruction; positions are relative to the first gene's start codon

Regulated operons:
- clpB. Site: TTAGCACTCACCTCTTGACAGTGCTAA at -157 (score 7.2). Genes: clpB (ROSINTL182_02758): ATP-dependent Clp protease ATP-binding subunit ClpB.
- groES-groEL-groEL. Site: TTAGCACTCAAAAGAAATGAGTGCTAA at -78 (score 7.4). Genes: groES (ROSINTL182_02484): Heat shock protein 60 family co-chaperone GroES; groEL (ROSINTL182_02483): Heat shock protein 60 family chaperone GroEL; groEL (ROSINTL182_02482): Heat shock protein 60 family chaperone GroEL.
- htpG. Site: TTAGCACTCATTAAAAAAGAGTGCTGA at -132 (score 7.1). Genes: htpG (ROSINTL182_03168): Heat shock chaperone protein 90.
- hsp20. Site: TTAGCACTCACCTCTTGACAGCGCTAA at -180 (score 6.8). Genes: hsp20 (ROSINTL182_00166): Heat shock protein Hsp20.
- hrcA-grpE. Site: TTAGCACTCCACAATAATGAGTGCTAA at -58 (score 7.3). Genes: hrcA (ROSINTL182_03539): heat-inducible transcription repressor HrcA; grpE (ROSINTL182_03540): Heat shock protein GrpE.
